Masoprocol
Rattus norvegicus, Comparative Toxicogenomics Database, MeSH D009637

Masoprocol results in decreased activity of protein:
- Alox12 (PMID 3928952)
- Alox15 (PMID 18984061)
- Alox5 (PMID 2724698)

Masoprocol binds to protein:
- Afp (PMID 23013281)
- Ar (PMID 14565775)

Masoprocol results in increased expression of mRNA:
- Hmox1 (PMID 18852027)

Masoprocol results in increased expression of protein:
- Hmox1 (PMID 18852027)

Interactions in context:
- Masoprocol inhibits the reaction [[[Oxygen deficiency results in increased activity of ALOX15 protein] which results in increased chemical synthesis of 15-hydroxy-5,8,11,13-eicosatetraenoic acid] which results in decreased expression of KCNA5 mRNA] (PMID 18984061)
- Masoprocol inhibits the reaction [[CCL5 protein co-treated with Calcimycin] results in increased expression of ALOX5 mRNA] (PMID 18083043)
- Masoprocol inhibits the reaction [[CCL5 protein co-treated with Calcimycin] results in increased expression of ALOX5 protein] (PMID 18083043)
- Masoprocol inhibits the reaction [pentaacetyl geniposide results in increased cleavage of and results in increased activity of CASP3 protein] (PMID 17651887)
- Masoprocol inhibits the reaction [pentaacetyl geniposide results in increased expression of CASP3 protein] (PMID 17651887)
- Masoprocol inhibits the reaction [[Calcimycin co-treated with CCL5 protein] results in increased secretion of Leukotriene B4] (PMID 18083043)
- Masoprocol promotes the reaction [sodium arsenite results in increased expression of CRYAB mRNA] (PMID 8591993)
- Masoprocol promotes the reaction [sodium arsenite results in increased expression of CRYAB protein] (PMID 8591993)
- Masoprocol inhibits the reaction [pentaacetyl geniposide results in increased expression of FASLG protein] (PMID 17651887)
- Masoprocol inhibits the reaction [LHB protein results in increased abundance of Cyclic AMP] (PMID 6430271)
- Masoprocol inhibits the reaction [LHB protein results in increased abundance of Pregnenolone] (PMID 6430271)
- Masoprocol inhibits the reaction [LHB protein results in increased abundance of Testosterone] (PMID 6430271)
- Masoprocol affects the localization of and results in increased activity of NFE2L2 protein (PMID 18852027)
- Masoprocol inhibits the reaction [pentaacetyl geniposide results in increased expression of NGF mRNA] (PMID 17651887)
- Masoprocol inhibits the reaction [pentaacetyl geniposide results in increased expression of NGF protein] (PMID 17651887)
- Masoprocol inhibits the reaction [pentaacetyl geniposide results in increased expression of NGFR mRNA] (PMID 17651887)
- Masoprocol inhibits the reaction [pentaacetyl geniposide results in increased expression of NGFR protein] (PMID 17651887)
- Masoprocol promotes the reaction [PRL protein results in increased activity of OTC protein] (PMID 3097147)
- Masoprocol inhibits the reaction [TSHB protein results in increased expression of SLC5A5 mRNA] (PMID 17962351)
- Masoprocol inhibits the reaction [Puromycin Aminonucleoside results in increased expression of TGFB1 mRNA] (PMID 19194550)
- Masoprocol inhibits the reaction [[Melitten results in increased activity of TRPV1 protein] which results in increased transport of Calcium] (PMID 21453681)

Effects on cell and tissue processes:
- Masoprocol results in decreased apoptotic process, in Aorta, Myocytes, Smooth Muscle, Cells, Cultured (PMID 11121805)
- Masoprocol inhibits the reaction [PRL protein results in increased cell population proliferation], in Lymph Nodes, Cell Line, Tumor (PMID 3097147)
- Masoprocol inhibits the reaction [Deferoxamine results in increased histamine secretion mediated by immunoglobulin], in Peritoneum, Mast Cells (PMID 6188682)
- Masoprocol results in decreased leukocyte chemotaxis, in Leukocytes, Mononuclear (PMID 6145764)
- Masoprocol inhibits the reaction [[ferrous chloride co-treated with Ascorbic Acid] results in increased lipid oxidation], in Brain, Subcellular Fractions (PMID 23238474)
- Masoprocol inhibits the reaction [[[ferrous chloride co-treated with Ascorbic Acid] results in increased lipid oxidation] which results in increased abundance of Thiobarbituric Acid Reactive Substances], in Brain, Subcellular Fractions (PMID 23238474)
- Masoprocol inhibits the reaction [[ferrous chloride co-treated with Ascorbic Acid] results in increased protein oxidation], in Brain, Subcellular Fractions (PMID 23238474)
- Masoprocol inhibits the reaction [Potassium Dichromate results in increased response to oxidative stress], in Kidney (PMID 18155343)
- Masoprocol inhibits the reaction [Zymosan results in increased vasoconstriction], in Liver, Blood Vessels (PMID 3104084)
